Target: NMRK2
Organism: Homo sapiens
Identifier: Q9NPI5
Protein name: Nicotinamide riboside kinase 2

Regulation collected from pathway and interaction resources:
- Binding partners, no direction known: CDKN1A [HPRD, SPIKE; PMID 16169070]; LRP12 [HPRD, Lit-BM-17; PMID 12809483]; SAT1 [HPRD, SPIKE; PMID 16169070]

Intercellular roles and location: intracellular